Relations of Homo sapiens ZC3H11A in Comparative Toxicogenomics Database, through Pathway Commons
Pathway Commons computed the links between genes from records about chemicals. Many just mean that two genes share a chemical or a treatment in the cited papers.

ZC3H11A has its expression controlled by INS [PMID 28628672].
ZC3H11A has its state changed by AQP7 [PMID 11972053, 32406909]; AQP9 [PMID 11972053, 19341753, 32406909]; AS3MT [PMID 28537708, 32406909]; CTSL [PMID 23968587, 32406909]; GSTO1 [PMID 16930657, 32406909]; OGA; PNP [PMID 12928150, 19248796, 32406909]; SLCO1B1 [PMID 16479312, 32406909].
ZC3H11A is affected by 3-isobutyl-1-methyl-7H-xanthine [PMID 28628672]; 4,4'-sulfonyldiphenol [PMID 28628672]; Arsenic Trioxide [PMID 25258189]; CGP 52608 [PMID 28238834]; Rosiglitazone [PMID 20847119]; acrolein [PMID 32699268]; all-trans-retinoic acid [PMID 23724009]; alpha-pinene [PMID 32699268]; aristolochic acid A [PMID 33212167]; arsenite(3-) [PMID 32406909]; benzo[a]pyrene [PMID 27901495]; benzo[a]pyrene diol epoxide I [PMID 20018196, 26238291]; bisphenol A [PMID 22576693, 32156529]; bisphenol F [PMID 28628672]; caffeine [PMID 35688186]; coumarin [PMID 35688186]; dexamethasone [PMID 28628672]; enzyme inhibitor [PMID 23301498]; geldanamycin [PMID 26705709]; indometacin [PMID 28628672]; ivermectin [PMID 32959892]; ozone [PMID 32699268]; pioglitazone [PMID 20847119]; quercetin [PMID 35688186]; ribonucleotide.
ZC3H11A is affected by sodium arsenite [PMID 30528433]; tert-butyl hydroperoxide [PMID 20847119]; trichostatin A [PMID 24935251]; troglitazone [PMID 20847119]; urethane [PMID 28818685]; valproic acid [PMID 23179753, 28001369]; volatile organic compound [PMID 32699268]; vorinostat [PMID 27188386].
ZC3H11A is in a complex with G3BP1; RORA.